MNS1 (SGD:S000003892)
GO-CAM causal activity model. Organism: Saccharomyces cerevisiae S288C.

Annotated activities:
- MNS1 has mannosyl-oligosaccharide 1,2-alpha-mannosidase activity [PMID 1714453]
- MNS1 acts in protein deglycosylation involved in glycoprotein catabolic process [PMID 9732283]
- MNS1 acts in ERAD pathway [PMID 8905927]
Other statements:
- MNS1 (located in endoplasmic reticulum) [PMID 8864657]